Complex: Mitochondrial succinyl-CoA synthetase complex, ATP-specific variant
Organism: Homo sapiens
Complex Portal accession: CPX-6176
Also called: Succinate-CoA ligase [ADP-forming] complex
Assembly: Heterodimer

Catalyzes the reversible phosphorylation/dephosphorylation of Succinyl-CoA. Couples the hydrolysis of succinyl-CoA to the synthesis of ATP in the citric acid cycle (TCA) and thus represents the only step of substrate-level phosphorylation in the TCA .

Properties: SUCLA2 provides the nucleotide specificity of the enzyme and binds the substrate succinate. The nucleotide binding sites lies in the NTP-grasp fold of the amino terminal of SUCLA2 which adopts a closed conformation when GTP is bound. The Co-A binding site is in the amino-terminal of SUCLG1 with the thioester moiety of CoA extending towards the active site histidine residue. The catalytic histidine residue is phosphorylated during catalysis.

Gene Ontology: succinate-CoA ligase complex (ADP-forming) (GO:0009361); ATP binding (GO:0005524); mitochondrion (GO:0005739); tricarboxylic acid cycle (GO:0006099); succinyl-CoA catabolic process (GO:1901289); succinate-CoA ligase (ADP-forming) activity (GO:0004775)

Components:
1. magnesium(2+) (CHEBI:18420), 1 copy
2. SUCLG1 (Succinate--CoA ligase [ADP/GDP-forming] subunit alpha, mitochondrial, UniProt P53597), 1 copy
3. SUCLA2 (Succinate--CoA ligase [ADP-forming] subunit beta, mitochondrial, UniProt Q9P2R7), 1 copy

Disease: Fatal infantile lactic acidosis with methylmalonic aciduria [MONDO:0009504] a severe disorder due to mitochondrial dysfunction. It is characterized by infantile onset of hypotonia, lactic acidosis, severe psychomotor retardation, progressive neurologic deterioration, and excretion of methylmalonic acid.; Mitochondrial DNA depletion syndrome, encephalomyopathic form with methylmalonic aciduria [MONDO:0012791]: a disorder due to mitochondrial dysfunction. It is characterized by infantile onset of hypotonia, neurologic deterioration, a hyperkinetic-dystonic movement disorder, external ophthalmoplegia, deafness, variable renal tubular dysfunction, and mild methylmalonic aciduria in some patients.
EC: 6.2.1.5
Rhea reactions: RHEA:22120
Reactome: R-HSA-156625
Evidence: biological system reconstruction evidence based on paralogy evidence used in manual assertion (ECO:0005546)
References: PMID 32627745